# ATP8B4
Type: protein
Organism: Homo sapiens
Identifier: Q8TF62
Protein name: Probable phospholipid-transporting ATPase IM

Targets:
1. ATP8B4 is a component of ATP8B4-CDC50A P4-ATPase complex (complex). PMID 30509129
2. ATP8B4 is a component of ATP8B4-CDC50B P4-ATPase complex (complex). PMID 30509129